Organism: Rattus norvegicus
Source: CORUM
Purification: coimmunoprecipitation
Reference: PMID 15990869

Subunits (3):
- Atf2 (activating transcription factor 2): Cyclic AMP-dependent transcription factor ATF-2
- Jun (Jun proto-oncogene, AP-1 transcription factor subunit): Transcription factor AP-1
- Myc (MYC proto-oncogene, bHLH transcription factor): Myc proto-oncogene protein 

Complex: Atf2-c-Jun-c-Myc complex
c-Myc forms a ternary complex with ATF2/c-Jun through its direct binding to ATF2. ATF2/c-Jun complex binds the ATF/CRE DNA motif and c-Myc is recruited to the proximal region of the ATF3 promoter. The authors describe a functional link between the stress response gene ATF3 and the proto-oncogene c-myc.
Functions: cell cycle; regulation of RNA biosynthetic process; regulation of transcription, DNA-templated; DNA binding; response to stress; nucleus
